Glucosinolate biosynthesis in Escherichia coli
Subsystem of Escherichia coli str. B substr. BL21(DE3) (BioModels MODEL2408040002), a genome-scale metabolic model of Escherichia coli. It holds 3 reactions and 2 genes.
The model assigns no subsystems; reactions are grouped by the KEGG pathway of their KEGG reaction, so a group may be only a fragment of its pathway.

reaction | equation | compartment | EC | gene rule | PMID
LEUTAi: Leucine transaminase (irreversible) | 4-Methyl-2-oxopentanoate + L-Glutamate → 2-Oxoglutarate + L-Leucine | cytosol | 2.6.1.42, 2.6.1.6, 2.6.1.67 | ilvE or tyrB | -
ILETA: Isoleucine transaminase | 2-Oxoglutarate + L-Isoleucine ⇌ (S)-3-Methyl-2-oxopentanoate + L-Glutamate | cytosol | 2.6.1.42 | ilvE | -
VALTA: Valine transaminase | 2-Oxoglutarate + L-Valine ⇌ 3-Methyl-2-oxobutanoate + L-Glutamate | cytosol | 2.6.1.42, 2.6.1.6 | ilvE | -